Pathway: phosphatidylethanolamine biosynthesis
Organism: Campylobacter jejuni subsp. jejuni serotype O:2 (strain ATCC 700819 / NCTC 11168)

Class: Phospholipid metabolism

Sub-pathway: phosphatidylethanolamine from CDP-diacylglycerol
Step 2 of 2: Phosphatidylserine decarboxylase proenzyme, gene psd (Cj0847), UniProt Q9PP76, EC 4.1.1.65
  a 1,2-diacyl-sn-glycero-3-phospho-L-serine + H(+) = a 1,2-diacyl-sn-glycero-3-phosphoethanolamine + CO2 [RHEA:20828]
  Cofactors: pyruvate
  Location: Cell membrane; Peripheral membrane protein
  Function: Catalyzes the formation of phosphatidylethanolamine (PtdEtn) from phosphatidylserine (PtdSer).
  Evidence for the pathway: by sequence model
